Caption: MinSpan automates the enumeration of biologically relevant pathways.MinSpan includes all required components of a pathway to be independent. The additional pathway components not found in human-defined pathways, such as THF recycling, are often co-regulated and thus a part of a coherent pathway functioning as a “module” in a network.MinSpan decomposes complex topology into the simplest representation. For example, there is a shorter route to l-methionine production through l-threonine than from l-aspartate. Note: For MinSpan pathways, only the representative genes of the pathway are shown. 10fthf: 10-formyltetrahydrofolate; 2obut: 2-oxobutanoate; gar: glycinamide ribonucleotide; l-cysta: l-cystathionine; methf: 5,10-methenyltetrahydrofolate; mlthf: 5,10-methylenetetrahydrofolate; prpp: phosphoribosyl pyrophosphate; skm: shikimate; thf: tetrahydrofolate.
Paper: Minimal metabolic pathway structure is consistent with associated biomolecular interactions. Aarash Bordbar, et al. Mol Syst Biol. 2014 Jul;10(7):737-737. PMC4299494, F4
Pathway figure: Minimal metabolic pathway structure is consistent with associated biomolecular interactions
